Imidazol-5-yl-pyruvate <=> Imidazole-4-acetaldehyde + CO2
KEGG reaction R04874

Equation
Imidazol-5-yl-pyruvate <=> Imidazole-4-acetaldehyde + CO2

Compounds
  CO2 (C00011, CO2)
  Imidazol-5-yl-pyruvate (C03277, C6H6N2O3)
  Imidazole-4-acetaldehyde (C05130, C5H6N2O)

Substrate-product pairs
  Imidazol-5-yl-pyruvate / Imidazole-4-acetaldehyde (RC00506)

Pathways
  Histidine metabolism (map00340)

Comment
  unclear reaction
